5'-Phosphonucleoside 3'-diphosphate
KEGG compound C04292

[Properties]
Formula: C5H12O13P3R

[Reactions]
ATP + Nucleoside 5'-phosphate <=> AMP + 5'-Phosphonucleoside 3'-diphosphate (R03258, EC 2.7.6.4)

[Comment]
Generic compound in reaction hierarchy

[Cross-references]
PubChem: 6952
ChEBI: 16612
